hemistepsin
Homo sapiens, Comparative Toxicogenomics Database, MeSH C000626944

Hemistepsin results in decreased expression of protein:
- ACTA2, BCL2L1 (PMID 31830547)

Hemistepsin results in increased cleavage of protein:
- CASP3, PARP1 (PMID 31830547)

Hemistepsin results in decreased phosphorylation of protein:
- AKT1 (PMID 31830547)

Interactions in context:
- 2-(4-morpholinyl)-8-phenyl-4H-1-benzopyran-4-one inhibits the reaction [hemistepsin results in decreased phosphorylation of AKT1 protein] (PMID 31830547)
- hemistepsin results in decreased activity of and results in decreased phosphorylation of RELA protein (PMID 31830547)

Effects on cell and tissue processes:
- hemistepsin results in increased apoptotic process, in Hepatic Stellate Cells, Cell Line, Transformed (PMID 31830547)
- AKT1 protein inhibits the reaction [hemistepsin results in decreased cellular metabolic process], in Hepatic Stellate Cells, Cell Line, Transformed (PMID 31830547)
- benzyloxycarbonylvalyl-alanyl-aspartyl fluoromethyl ketone inhibits the reaction [hemistepsin results in decreased cellular metabolic process], in Hepatic Stellate Cells, Cell Line, Transformed (PMID 31830547)
- hemistepsin results in decreased cellular metabolic process, in Hepatic Stellate Cells, Cell Line, Transformed (PMID 31830547)
- RELA protein inhibits the reaction [hemistepsin results in decreased cellular metabolic process], in Hepatic Stellate Cells, Cell Line, Transformed (PMID 31830547)
